EC 5.4.2.3, phosphoacetylglucosamine mutase (SABIO-RK enzyme)
Other names: N-acetyl-alpha-D-glucosamine 1,6-phosphomutase; acetylglucosamine phosphomutase; acetylglucosamine phosphomutase; acetylaminodeoxyglucose phosphomutase; phospho-N-acetylglucosamine mutase; N-acetyl-D-glucosamine 1,6-phosphomutase
Class: Isomerases > Intramolecular transferases (mutases) > Phosphotransferases (phosphomutases)

Reactions measured:
- N-Acetyl-D-glucosamine 6-phosphate <-> N-Acetyl-D-glucosamine 1-phosphate
- N-Acetylglucosamine 6-phosphate <-> N-Acetylglucosamine 1-phosphate